# APOBR, apolipoprotein B receptor (Homo sapiens)

Lipid-related gene in the LIPID MAPS Proteome Database (LMP002350). Gene ID 55911. UniProt Q0VD83.

Synonyms: APOB100R; APOB48R
Alternate names: apolipoprotein B receptor; apoB-48R; apolipoprotein B48 receptor; apolipoprotein B-48 receptor; apolipoprotein B100 receptor; apolipoprotein B-100 receptor
Map Location: 16p11
Summary: Apolipoprotein B48 receptor is a macrophage receptor that binds to the apolipoprotein B48 of dietary triglyceride (TG)-rich lipoproteins. This receptor may provide essential lipids, lipid-soluble vitamins and other nutrients to reticuloendothelial cells. If overwhelmed with elevated plasma triglyceride, the apolipoprotein B48 receptor may contribute to foam cell formation, endothelial dysfunction, and atherothrombogenesis. [provided by RefSeq, Jul 2008]
Function: Macrophage receptor that binds to the apolipoprotein B48 (APOB) of dietary triglyceride (TG)-rich lipoproteins (TRL) or to a like domain of APOB in hypertriglyceridemic very low density lipoprotein (HTG-VLDL). Binds and internalizes TRL when out of the context of the macrophage. May provide essential lipids to reticuloendothelial cells. Could also be involved in foam cell formation with elevated TRL and remnant lipoprotein (RLP). Mediates the rapid high-affinity uptake of chylomicrons (CM), HTG- VLDL, and trypsinized (tryp) VLDL devoid of APOE in vitro in macrophages. {ECO
Induction: Suppressed significantly by PPARA and PPARG in THP-1 and blood-borne monocyte-macrophages. Decreased after pitavastatin treatment in peripheral blood macrophages and remnant lipoprotein (RLP)-induced foam cell formation. {ECO
Ptm: There are 2 forms in macrophages, the membrane-binding proteins 200 kDa (MBP 200) and 235 kDa (MBP 235), that can be reduced into a single active ligand-binding species with intermediate mobility (MBP 200R).
Subcellular Location: Cell membrane {ECO
Subunit: Homodimer.
Tissue Specificity: Expressed in peripheral blood leukocytes > bone marrow = spleen > lymph node, and only faintly visible in appendix and thymus. Expressed in the brain, heart, kidney, liver, lung, pancreas, and placenta. Expressed primarily by reticuloendothelial cells: monocytes, macrophages, and endothelial cells. Expressed in atherosclerotic lesion foam cells.
GO function: very-low-density lipoprotein particle receptor activity (IEA)
GO process: cholesterol metabolic process (IEA); lipid transport (IEA); triglyceride metabolic process (IEA)
GO component: chylomicron (IEA); low-density lipoprotein particle (IEA); membrane (IDA); plasma membrane (IEA); very-low-density lipoprotein particle (IEA)
Domains: Apolipoprotein B receptor